MNXR194020: reaction in the MetaNetX namespace

Reaction: PMF (MNXM01) [side 1] + alpha-D-Galf-(1->4)-alpha-D-Gal-(1->3)-beta-D-ManNAc-(1->6)-beta-D-Galf-(1->3)-alpha-D-GlcNAc-PP-Und (MNXM1132696) [side 2] = PMF (MNXM01) [side 2] + alpha-D-Galf-(1->4)-alpha-D-Gal-(1->3)-beta-D-ManNAc-(1->6)-beta-D-Galf-(1->3)-alpha-D-GlcNAc-PP-Und (MNXM1132696) [side 1]
Mass and charge balanced. Transport between compartments.
EC numbers: 7.5.99.a

The same reaction in each source database:
- MetaCyc TRANS-RXN-440: alpha-D-Galf-(1->4)-alpha-D-Gal-(1->3)-beta-D-ManNAc-(1->6)-beta-D-Galf-(1->3)-alpha-D-GlcNAc-PP-Und [inside] + H+ [outside] => alpha-D-Galf-(1->4)-alpha-D-Gal-(1->3)-beta-D-ManNAc-(1->6)-beta-D-Galf-(1->3)-alpha-D-GlcNAc-PP-Und [outside] + H+ [inside]
